A KEGG ortholog group

Name of this ortholog: microRNA 603
KEGG ortholog K17159
Symbol: MIR603

Genes in model organisms
Homo sapiens (human): MIR603
